Reaction: 1,2-Diacyl-sn-glycerol (1,2-di-(9Z)-octadecenoyl, 18:1(9Z)/18:1(9Z)) (MNXM145565) + 1-hexadecanoyl,2-(11Z)-octadecenoyl-sn-glycerol 3-phosphate (MNXM145834) = Triacylglycerol (18:1(9Z)/18:1(9Z)/18:1(11Z)) (MNXM728172) + 1-hexadecanoyl-sn-glycerol 3-phosphate (MNXM732966)
Not balanced or not checked.
Compounds:
- 1,2-Diacyl-sn-glycerol (1,2-di-(9Z)-octadecenoyl, 18:1(9Z)/18:1(9Z)) (MNXM145565; biggM:12dgr1819Z1819Z)
- 1-hexadecanoyl,2-(11Z)-octadecenoyl-sn-glycerol 3-phosphate (MNXM145834; biggM:pa16018111Z)
- Triacylglycerol (18:1(9Z)/18:1(9Z)/18:1(11Z)) (MNXM728172; seedM:cpd30601)
- 1-hexadecanoyl-sn-glycerol 3-phosphate (MNXM732966; seedM:cpd15327)

The same reaction in each source database:
- ModelSEED: 1,2-Diacyl-sn-glycerol (1,2-di-(9Z)-octadecenoyl, 18:1(9Z)/18:1(9Z)) + 1-hexadecanoyl,2-(11Z)-octadecenoyl-sn-glycerol 3-phosphate = 1-hexadecanoyl-sn-glycerol 3-phosphate + Triacylglycerol (18:1(9Z)/18:1(9Z)/18:1(11Z))

Names: phospholipid: diacylglycerol acyltransferase (18:1(11Z)); R_PLDAGAT1819Z1819Z18111Z1

Source identifiers: ModelSEED rxn35077
MetaNetX MNXR180832
